Text mining of the figure suggests these Homo sapiens genes: EPAS1, ARNT, HIF1A, ARNT2, EPO, HIF3A, VHL

Caption: Osteoblasts produce EPO through a HIF dependent mechanism under physiologic and pathophysiologic conditions. Osteoblasts express HIF-1 and HIF-2 that transcriptionally activate EPO expression. In conditions of augmented HIF signaling (dashed line), osteoblasts produce both local and systemic levels of EPO that stimulate erythropoiesis in the bone marrow and spleen. Constitutive hyperactivation of HIF signaling leads to increased red blood cells (RBC) and oxygen in the blood that feeds back to suppress renal EPO production. Augmented HIF signaling in osteoblasts through VHL or PHD1/2/3 inhibition is sufficient to drive EPO expression in adult bone, elevate hematocrit, and protect mice from stress-induced anemia. Furthermore, pharmacologic inhibition of PHDs using prolyl hydroxylase inhibitors (PHI) is sufficient to activate EPO in adult bone. Additionally, augmented HIF activity in osteoblasts expands HSCs indicating that therapeutic manipulation of the PHD/VHL/HIF pathway in osteoblasts is a therapeutic strategy to elevate both EPO and HSCs in the local hematopoietic microenvironment.
Paper: The HIF Signaling Pathway in Osteoblasts Directly Modulates Erythropoiesis Through the Production of EPO. Erinn B. Rankin, et al. Cell. ;149(1):63-74. PMC3408231, Figure 7
Pathway figure: The HIF Signaling Pathway in Osteoblasts Directly Modulates Erythropoiesis Through the Production of EPO
